5,7,24(28)-Ergostatrienol
KEGG compound C15778
Also called: Ergosta-5,7,24(28)-trien-3beta-ol

[Properties]
* Formula: C28H44O
* Exact mass: 396.3392
* Mol weight: 396.6484

[Pathways]
* Steroid biosynthesis (map00100)
* Metabolic pathways (map01100)
* Biosynthesis of secondary metabolites (map01110)

[Modules]
* Ergocalciferol biosynthesis, squalene 2,3-epoxide => ergosterol/ergocalciferol (M00102)

[Classification]
* Lipids > ST  Sterol lipids > ST01 Sterols > ST0103 Ergosterols and C24-methyl derivatives

[Cross-references]
* PubChem: 47205104
* ChEBI: 80095
* NIKKAJI: J527.837F
